Receptor: SLC1A5
Organism: Homo sapiens
Protein name: Neutral amino acid transporter B(0)

Ligands in cell-cell communication lists:
1. LGALS9 (Galectin-9): listed by CellPhoneDB (via LIANA), CellTalkDB, LIANA consensus, NicheNet v2; PMID 32103204
2. ERVH48-1 (Suppressyn): listed by CellPhoneDB v5, ConnectomeDB2025, OmniPath ligrecextra; ligand-receptor; PMID 23492904
3. CDH1 (Cadherin-1): listed by NicheNet v1; predicted
4. F2 (Prothrombin): listed by Qiao 2014
5. ITGB1 (Integrin beta-1): listed by NicheNet v1; predicted
6. L-Asparagine: listed by MEBOCOST; metabolite transporter; PMID 33420487
7. L-Glutamic acid: listed by MEBOCOST; metabolite transporter; PMID 29208682
8. L-Glutamine: listed by MEBOCOST; metabolite transporter; PMID 31535081, 30452920, 33953707, 34525179, 27154413, 25683269, 31881361, 28798141, 28507054, 25337245, 23213057, 32438035, 30025811, 33632871, 30935948, 33505538, 32422185, 30470977, 30671766, 25759021, 32747796, 31150647, 34054543, 31668020, 29208682, 32996252, 29542325, 30541099, 30071532, 34075790, 31866442, 26724577, 27055152, 33457003, 29337138, 32021249
9. L-Leucine: listed by MEBOCOST; metabolite transporter; PMID 33953707, 30071532, 30470977
10. L-Serine: listed by MEBOCOST; metabolite transporter; PMID 33269112
11. LGALS3 (Galectin-3): listed by NicheNet v1; predicted
12. PF4V1 (Platelet factor 4 variant): listed by Qiao 2014
13. PPBP (Platelet basic protein): listed by Qiao 2014
14. TTR (Transthyretin): listed by Qiao 2014